[trehalose-6-phosphate synthase]-L-cysteine S-methyltransferase
EC 2.1.1.318
Class: Transferases > Transferring one-carbon groups > Methyltransferases
Systematic name: S-adenosyl-L-methionine:[trehalose-6-phosphate synthase]-L-cysteine S-methyltransferase

## Reaction
  S-adenosyl-L-methionine + [trehalose-6-phosphate synthase]-L-cysteine = S-adenosyl-L-homocysteine + [trehalose-6-phosphate synthase]-S-methyl-L-cysteine

## Substrates
  S-adenosyl-L-methionine; [trehalose-6-phosphate synthase]-L-cysteine

## Products
  S-adenosyl-L-homocysteine; [trehalose-6-phosphate synthase]-S-methyl-L-cysteine

## Comment
  The enzyme, characterized from the yeast Saccharomyces cerevisiae, enhances the activity of EC 2.4.1.15, trehalose-6-phosphate synthase, resulting in elevating the levels of trehalose in the cell and contributing to stationary phase survival. In vitro the enzyme performs S-methylation of L-cysteine residues of various protein substrates.

## Orthologs
  [trehalose-6-phosphate synthase]-L-cysteine S-methyltransferase (CMT, K21426)

## History
  EC 2.1.1.318 created 2015

## References
  Sengupta S et al. Purification, characterization, sequencing and molecular cloning of a novel cysteine methyltransferase that regulates trehalose-6-phosphate synthase from Saccharomyces cerevisiae. Biochim Biophys Acta 1840:1861-71 (2014) PMID:24412193
